NtrC regulon
Agrobacterium tumefaciens str. C58 (Cereon), RegPrecise 3

Biological process: Nitrogen assimilation
Effector: Phosphorylated NtrB, signal histidine kinase
Regulator family: Fis
Regulator locus tag: Atu1446
Regulog: NtrC - Rhizobiales
Regulator type: Transcription factor
Regulation mode: activator (repressor)
Size: 10 genes in 3 operons
Method: comparative genomics reconstruction; positions are relative to the first gene's start codon

Regulated operons:
- glnB-glnA. Sites: AGACCAAATAATAGTCA at -297 (score 4.1); TGCACAAAATATAAACA at -278 (score 4.5). Genes: glnB (Atu1769): Nitrogen regulatory protein P-II; glnA (Atu1770): Glutamine synthetase type I (EC 6.3.1.2).
- nifR3-ntrB-ntrC. Site: TGTCTAAAAATAATGCA at -31 (score 4). Genes: nifR3 (Atu1444): Predicted oxidoreductase, FAD binding; ntrB (Atu1445): Nitrogen regulation protein NR(II) (EC 2.7.3.-); ntrC (Atu1446): Nitrogen regulation protein NR(I), Fis family.
- nrtA-nrtB-nrtC-nasD-nasE. Site: TGATTAAAATTTAATCG at -300 (score 4.6). Genes: nrtA (Atu3905): Nitrate ABC transporter, substrate-binding component; nrtB (Atu3904): Nitrate ABC transporter, permease component; nrtC (Atu3903): Nitrate ABC transporter, ATP-binding component; nasD (Atu3902): Nitrite reductase, large subunit (EC 1.7.1.4); nasE (Atu3901): Nitrite reductase, small subunit (EC 1.7.1.4).
